Organism: Homo sapiens

Ligands in cell-cell communication lists:
CD300LB (CMRF35-like molecule 7): listed by Cellinker (via LIANA)
TREM2 (Triggering receptor expressed on myeloid cells 2): listed by Cellinker (via LIANA)

Receptor: LRRC52
Protein name: Leucine-rich repeat-containing protein 52